Possible Homo sapiens genes, matched automatically to the figure's text: RPN2, PC, RAN, KLHL27, EIF5B, ELF3, NUP155, ELF2

Caption: Overview of the proteome changes in (A) G-protein signaling pathway, (B) calcium signaling pathway and (C) ginsenoside synthesis pathway and (D) ribosomes biogenesis, ubiquitin-mediated proteolysis and RNA transport pathway. Abundance pattern of the proteins is shown by the green-white-red color scheme.ER, endoplasmic reticulum; GDI, guanosine nucleotide dissociation inhibitor; GEF, guanine nucleotide exchange factor; GTP, guanosine triphosphate; TF, transcription factor.
Paper: Label-free quantitative proteomic analysis of Panax ginseng leaves upon exposure to heat stress. So Wun Kim, et al. J Ginseng Res. 2019 Jan;43(1):143-153. PMC6323179, Fig. 6
Pathway figure: Proteome changes in (A) G-protein signaling pathway, (B) calcium signaling pathway and (C) ginsenoside synthesis pathway and (D) ribosomes biogenesis, ubiquitin-mediated proteolysis and RNA transport pathway
